UDP-N-acetylmuramate--alanine ligase
KEGG ortholog K01924
Symbol: murC
EC: 6.3.2.8

## Reactions catalysed
  ATP + UDP-N-acetylmuramate + L-Alanine <=> ADP + Orthophosphate + UDP-N-acetylmuramoyl-L-alanine (R03193)

## Pathways
  Peptidoglycan biosynthesis (map00550)
  Metabolic pathways (map01100)

## Functional classification
  KEGG Orthology (KO) > Brite Hierarchies > Protein families: metabolism > Peptidoglycan biosynthesis and degradation proteins
  Enzymes > 6. Ligases > 6.3  Forming carbon-nitrogen bonds > 6.3.2  Acid-D-amino-acid ligases (peptide synthases) > 6.3.2.8  UDP-N-acetylmuramate---L-alanine ligase
  Peptidoglycan biosynthesis and degradation proteins > Precursor biosynthesis > Amino acid ligase

## Genes in model organisms
  Escherichia coli K-12 MG1655: murC
  Bacillus subtilis subsp. subtilis 168: murC
  Mycobacterium tuberculosis H37Rv: murC
  Pseudomonas aeruginosa PAO1: murC
  Synechocystis sp. PCC 6803: murC

## Cross-references
  COG: COG0773
  GO: 0008763

## References
  Liger D et al. Over-production, purification and properties of the uridine-diphosphate-N-acetylmuramate:L-alanine ligase from Escherichia coli. Eur J Biochem 230:80-7 (1995) PMID:7601127
  Ikeda M et al. Nucleotide sequence involving murG and murC in the mra gene cluster region of Escherichia coli. Nucleic Acids Res 18:4014 (1990) PMID:2197603
